RHEA:11920: 4a-hydroxytetrahydrobiopterin dehydratase (part 2 of 2)

Enzyme classification: EC 4.2.1.96, 4a-hydroxytetrahydrobiopterin dehydratase
Equation: (4aS,6R)-4a-hydroxy-L-erythro-5,6,7,8-tetrahydrobiopterin = (6R)-L-erythro-6,7-dihydrobiopterin + H2O
Left side:
- (4aS,6R)-4a-hydroxy-L-erythro-5,6,7,8-tetrahydrobiopterin [4a-hydroxy-L-erythro-5,6,7,8-tetrahydrobiopterin]: CHEBI:15642; formula C9H15N5O4, charge 0; SMILES C[C@H](O)[C@H](O)[C@H]1CNC2=NC(N)=NC(=O)[C@]2(O)N1
Right side:
- (6R)-L-erythro-6,7-dihydrobiopterin: CHEBI:43120; formula C9H13N5O3, charge 0; SMILES C[C@H](O)[C@H](O)[C@H]1CNC2=NC(N)=NC(=O)C2=N1
- H2O [water]: CHEBI:15377; formula H2O, charge 0; SMILES O
Reaction SMILES (left to right): C[C@H](O)[C@H](O)[C@H]1CNC2=NC(N)=NC(=O)[C@]2(O)N1>>C[C@H](O)[C@H](O)[C@H]1CNC2=NC(N)=NC(=O)C2=N1.[H]O[H]
Status: approved, chemically balanced.
Gene Ontology function: GO:0008124 4-alpha-hydroxytetrahydrobiopterin dehydratase activity
Cross-references: Reactome R-HSA-71146.5; MetaCyc RXN-7908; KEGG R04734

- Novosphingobium aromaticivorans (strain ATCC 700278 / DSM 12444 / CCUG 56034 / CIP 105152 / NBRC 16084 / F199): Saro_1118, Putative pterin-4-alpha-carbinolamine dehydratase (Q2G9B0; by sequence model)
- Opitutus terrae (strain DSM 11246 / JCM 15787 / PB90-1): Oter_1924, Putative pterin-4-alpha-carbinolamine dehydratase (B1ZY08; by sequence model)
- Paraburkholderia phytofirmans (strain DSM 17436 / LMG 22146 / PsJN) (Burkholderia phytofirmans): Bphyt_3922, Putative pterin-4-alpha-carbinolamine dehydratase (B2T7M8; by sequence model)
- Paraburkholderia xenovorans (strain LB400): Bxeno_A4379, Putative pterin-4-alpha-carbinolamine dehydratase (Q13SM2; by sequence model)
- Paracidovorax citrulli (strain AAC00-1) (Acidovorax citrulli): Aave_1891, Putative pterin-4-alpha-carbinolamine dehydratase (A1TND7; by sequence model)
- Paracoccus denitrificans (strain Pd 1222): Pden_1985, Putative pterin-4-alpha-carbinolamine dehydratase (A1B3I3; by sequence model)
- Parasynechococcus marenigrum (strain WH8102): SYNW1794, Putative pterin-4-alpha-carbinolamine dehydratase (Q7U5B3; by sequence model)
- Parvibaculum lavamentivorans (strain DS-1 / DSM 13023 / NCIMB 13966): Plav_1388, Putative pterin-4-alpha-carbinolamine dehydratase (A7HSX5; by sequence model)
- Pelodictyon phaeoclathratiforme (strain DSM 5477 / BU-1): Ppha_0103, Putative pterin-4-alpha-carbinolamine dehydratase (B4SAU0; by sequence model)
- Phenylobacterium zucineum (strain HLK1): PHZ_c0077, Putative pterin-4-alpha-carbinolamine dehydratase (B4RBN1; by sequence model)
- Photobacterium profundum (strain SS9): PBPRB1163, Putative pterin-4-alpha-carbinolamine dehydratase (Q6LI45; by sequence model)
- Picosynechococcus sp. (strain ATCC 27264 / PCC 7002 / PR-6) (Agmenellum quadruplicatum): SYNPCC7002_A2812, Putative pterin-4-alpha-carbinolamine dehydratase (B1XN71; by sequence model)
- Pongo abelii (Sumatran orangutan) (Pongo pygmaeus abelii): PCBD2, Pterin-4-alpha-carbinolamine dehydratase 2 (Q5R7K1)
- Prochlorococcus marinus (strain AS9601): A9601_05471, Putative pterin-4-alpha-carbinolamine dehydratase (A2BPX4; by sequence model)
- Prochlorococcus marinus (strain MIT 9215): P9215_05731, Putative pterin-4-alpha-carbinolamine dehydratase (A8G3K7; by sequence model)
- Prochlorococcus marinus (strain MIT 9301): P9301_05181, Putative pterin-4-alpha-carbinolamine dehydratase (A3PBL6; by sequence model)
- Prochlorococcus marinus (strain MIT 9303): P9303_07131, Putative pterin-4-alpha-carbinolamine dehydratase (A2C7K4; by sequence model)
- Prochlorococcus marinus (strain MIT 9312): PMT9312_0492, Putative pterin-4-alpha-carbinolamine dehydratase (Q31C42; by sequence model)
- Prochlorococcus marinus (strain MIT 9313): PMT_1283, Putative pterin-4-alpha-carbinolamine dehydratase (Q7V689; by sequence model)
- Prochlorococcus marinus (strain MIT 9515): P9515_05551, Putative pterin-4-alpha-carbinolamine dehydratase (A2BVF3; by sequence model)
- Prochlorococcus marinus (strain NATL2A): PMN2A_1824, Putative pterin-4-alpha-carbinolamine dehydratase (Q46GT1; by sequence model)
- Prochlorococcus marinus (strain SARG / CCMP1375 / SS120): Pro_0490, Putative pterin-4-alpha-carbinolamine dehydratase (Q7VD93; by sequence model)
- Prochlorococcus marinus subsp. pastoris (strain CCMP1986 / NIES-2087 / MED4): PMM0491, Putative pterin-4-alpha-carbinolamine dehydratase (Q7V2I5; by sequence model)
- Pseudoalteromonas translucida (strain TAC 125): PSHAa2042, Putative pterin-4-alpha-carbinolamine dehydratase (Q3IIZ3; by sequence model)
- Pseudomonas aeruginosa (strain ATCC 15692 / DSM 22644 / CIP 104116 / JCM 14847 / LMG 12228 / 1C / PRS 101 / PAO1): phhB, Pterin-4-alpha-carbinolamine dehydratase (P43335)
- Pseudomonas aeruginosa (strain LESB58): PLES_44451, Putative pterin-4-alpha-carbinolamine dehydratase (B7UY63; by sequence model)
- Pseudomonas aeruginosa (strain UCBPP-PA14): PA14_53000, Putative pterin-4-alpha-carbinolamine dehydratase (Q02I31; by sequence model)
- Pseudomonas entomophila (strain DSM 28517 / CCUG 61470 / CECT 7985 / L48): PSEEN3893, Putative pterin-4-alpha-carbinolamine dehydratase (Q1I6Y2; by sequence model)
- Pseudomonas fluorescens (strain ATCC BAA-477 / NRRL B-23932 / Pf-5): PFL_1610, Putative pterin-4-alpha-carbinolamine dehydratase (Q4KG97; by sequence model)
- Pseudomonas fluorescens (strain Pf0-1): Pfl01_1498, Putative pterin-4-alpha-carbinolamine dehydratase (Q3KG65; by sequence model)
- Pseudomonas fluorescens (strain SBW25): PFLU_4459, Putative pterin-4-alpha-carbinolamine dehydratase (C3K0W5; by sequence model)
- Pseudomonas paraeruginosa (strain DSM 24068 / PA7) (Pseudomonas aeruginosa (strain PA7)): PSPA7_4645, Putative pterin-4-alpha-carbinolamine dehydratase (A6VAA4; by sequence model)
- Pseudomonas putida (strain ATCC 47054 / DSM 6125 / CFBP 8728 / NCIMB 11950 / KT2440): phhB, Pterin-4-alpha-carbinolamine dehydratase (Q88EH2; by sequence model)
- Pseudomonas putida (strain ATCC 700007 / DSM 6899 / JCM 31910 / BCRC 17059 / LMG 24140 / F1): Pput_1423, Putative pterin-4-alpha-carbinolamine dehydratase (A5W0C1; by sequence model)
- Pseudomonas putida (strain GB-1): PputGB1_3996, Putative pterin-4-alpha-carbinolamine dehydratase (B0KRW3; by sequence model)
- Pseudomonas putida (strain W619): PputW619_3780, Putative pterin-4-alpha-carbinolamine dehydratase (B1JCI6; by sequence model)
- Pseudomonas savastanoi pv. phaseolicola (strain 1448A / Race 6) (Pseudomonas syringae pv. phaseolicola (strain 1448A / Race 6)): PSPPH_3532, Putative pterin-4-alpha-carbinolamine dehydratase (Q48G05; by sequence model)
- Pseudomonas syringae pv. syringae (strain B728a): Psyr_3576, Putative pterin-4-alpha-carbinolamine dehydratase (Q4ZQG4; by sequence model)
- Pseudomonas syringae pv. tomato (strain ATCC BAA-871 / DC3000): phhB, Pterin-4-alpha-carbinolamine dehydratase (Q885L1; by sequence model)
- Psychrobacter arcticus (strain DSM 17307 / VKM B-2377 / 273-4): Psyc_0131, Putative pterin-4-alpha-carbinolamine dehydratase (Q4FVF3; by sequence model)
- Psychromonas ingrahamii (strain DSM 17664 / CCUG 51855 / 37): Ping_0706, Putative pterin-4-alpha-carbinolamine dehydratase (A1SSU3; by sequence model)
- Ralstonia nicotianae (strain ATCC BAA-1114 / GMI1000) (Ralstonia solanacearum): phhB, Putative pterin-4-alpha-carbinolamine dehydratase (Q8XU38; by sequence model)
- Ralstonia pickettii (strain 12J): Rpic_3550, Putative pterin-4-alpha-carbinolamine dehydratase (B2UGY6; by sequence model)
- Rhizobium etli (strain ATCC 51251 / DSM 11541 / JCM 21823 / NBRC 15573 / CFN 42): RHE_CH03934, Putative pterin-4-alpha-carbinolamine dehydratase (Q2K3A7; by sequence model)
- Rhizobium johnstonii (strain DSM 114642 / LMG 32736 / 3841) (Rhizobium leguminosarum bv. viciae): RL4526, Putative pterin-4-alpha-carbinolamine dehydratase (Q1MAM8; by sequence model)
- Rhizobium leguminosarum bv. trifolii (strain WSM2304): Rleg2_3728, Putative pterin-4-alpha-carbinolamine dehydratase (B5ZTF5; by sequence model)
- Rhizobium meliloti (strain 1021) (Ensifer meliloti) (Sinorhizobium meliloti): pcbD, Putative pterin-4-alpha-carbinolamine dehydratase (Q92L66; by sequence model)
- Rhizobium rhizogenes (strain K84 / ATCC BAA-868) (Agrobacterium radiobacter): Arad_4381, Putative pterin-4-alpha-carbinolamine dehydratase (B9JCJ2; by sequence model)
- Rhizorhabdus wittichii (strain DSM 6014 / CCUG 31198 / JCM 15750 / NBRC 105917 / EY 4224 / RW1) (Sphingomonas wittichii): Swit_1419, Putative pterin-4-alpha-carbinolamine dehydratase (A5V667; by sequence model)
- Rhodopseudomonas palustris (strain ATCC BAA-98 / CGA009): RPA0404, Putative pterin-4-alpha-carbinolamine dehydratase (P61734; by sequence model)
- Rhodopseudomonas palustris (strain BisA53): RPE_2708, Putative pterin-4-alpha-carbinolamine dehydratase (Q07N39; by sequence model)
- Rhodopseudomonas palustris (strain BisB18): RPC_2524, Putative pterin-4-alpha-carbinolamine dehydratase (Q214W1; by sequence model)
- Rhodopseudomonas palustris (strain BisB5): RPD_0703, Putative pterin-4-alpha-carbinolamine dehydratase (Q13D98; by sequence model)
- Rhodopseudomonas palustris (strain HaA2): RPB_0099, Putative pterin-4-alpha-carbinolamine dehydratase (Q2J3Z9; by sequence model)
- Rhodopseudomonas palustris (strain TIE-1): Rpal_0408, Putative pterin-4-alpha-carbinolamine dehydratase (B3Q9E4; by sequence model)
- Rhodospirillum rubrum (strain ATCC 11170 / ATH 1.1.1 / DSM 467 / LMG 4362 / NCIMB 8255 / S1): Rru_A3581, Putative pterin-4-alpha-carbinolamine dehydratase (Q2RNC0; by sequence model)
- Rickettsia bellii (strain OSU 85-389): A1I_07835, Putative pterin-4-alpha-carbinolamine dehydratase (A8GYB5; by sequence model)
- Rickettsia bellii (strain RML369-C): RBE_1407, Putative pterin-4-alpha-carbinolamine dehydratase (Q1RGM6; by sequence model)
- Rickettsia canadensis (strain McKiel): A1E_01360, Putative pterin-4-alpha-carbinolamine dehydratase (A8EXY4; by sequence model)
- Rickettsia felis (strain ATCC VR-1525 / URRWXCal2) (Rickettsia azadi): RF_0997, Putative pterin-4-alpha-carbinolamine dehydratase (Q4UKS5; by sequence model)
- Roseiflexus castenholzii (strain DSM 13941 / HLO8): Rcas_4347, Putative pterin-4-alpha-carbinolamine dehydratase (A7NS25; by sequence model)
- Roseiflexus sp. (strain RS-1): RoseRS_0192, Putative pterin-4-alpha-carbinolamine dehydratase (A5UPS5; by sequence model)
- Roseobacter denitrificans (strain ATCC 33942 / OCh 114) (Erythrobacter sp. (strain OCh 114)) (Roseobacter denitrificans): RD1_0944, Putative pterin-4-alpha-carbinolamine dehydratase (Q16BN1; by sequence model)
- Rubrobacter xylanophilus (strain DSM 9941 / JCM 11954 / NBRC 16129 / PRD-1): Rxyl_2043, Putative pterin-4-alpha-carbinolamine dehydratase (Q1AUE0; by sequence model)
- Ruegeria pomeroyi (strain ATCC 700808 / DSM 15171 / DSS-3) (Silicibacter pomeroyi): SPO3733, Putative pterin-4-alpha-carbinolamine dehydratase (Q5LM31; by sequence model)
- Ruegeria sp. (strain TM1040) (Silicibacter sp.): TM1040_2474, Putative pterin-4-alpha-carbinolamine dehydratase (Q1GDR0; by sequence model)
- Saccharolobus islandicus (strain M.14.25 / Kamchatka #1) (Sulfolobus islandicus): M1425_0005, Putative pterin-4-alpha-carbinolamine dehydratase (C3MTL3; by sequence model)
- Saccharolobus islandicus (strain M.16.27) (Sulfolobus islandicus): M1627_0005, Putative pterin-4-alpha-carbinolamine dehydratase (C3MZU9; by sequence model)
- Saccharolobus islandicus (strain M.16.4 / Kamchatka #3) (Sulfolobus islandicus): M164_0005, Putative pterin-4-alpha-carbinolamine dehydratase (C4KJC1; by sequence model)
- Saccharolobus solfataricus (strain ATCC 35092 / DSM 1617 / JCM 11322 / P2) (Sulfolobus solfataricus): SSO2187, Putative pterin-4-alpha-carbinolamine dehydratase (Q97WM6)
- Saccharomyces cerevisiae (strain ATCC 204508 / S288c) (Baker's yeast): YHL018W, Putative pterin-4-alpha-carbinolamine dehydratase (P38744)
- Saccharophagus degradans (strain 2-40 / ATCC 43961 / DSM 17024): Sde_0891, Putative pterin-4-alpha-carbinolamine dehydratase (Q21MC6; by sequence model)
- Schizosaccharomyces pombe (strain 972 / ATCC 24843) (Fission yeast): omt2, Pterin-4-alpha-carbinolamine dehydratase (O42658)
- Shewanella amazonensis (strain ATCC BAA-1098 / SB2B): Sama_2221, Putative pterin-4-alpha-carbinolamine dehydratase (A1S7S0; by sequence model)
- Shewanella baltica (strain OS155 / ATCC BAA-1091): Sbal_1485, Putative pterin-4-alpha-carbinolamine dehydratase (A3D2P0; by sequence model)
- Shewanella baltica (strain OS185): Shew185_1480, Putative pterin-4-alpha-carbinolamine dehydratase (A6WLE1; by sequence model)
- Shewanella baltica (strain OS195): Sbal195_1516, Putative pterin-4-alpha-carbinolamine dehydratase (A9KVE9; by sequence model)
- Shewanella baltica (strain OS223): Sbal223_2867, Putative pterin-4-alpha-carbinolamine dehydratase (B8E7N1; by sequence model)
- Shewanella denitrificans (strain OS217 / ATCC BAA-1090 / DSM 15013): Sden_2594, Putative pterin-4-alpha-carbinolamine dehydratase (Q12L03; by sequence model)
- Shewanella frigidimarina (strain NCIMB 400): Sfri_1329, Putative pterin-4-alpha-carbinolamine dehydratase (Q084Y3; by sequence model)
- Shewanella halifaxensis (strain HAW-EB4): Shal_1532, Putative pterin-4-alpha-carbinolamine dehydratase (B0TNB2; by sequence model)
- Shewanella loihica (strain ATCC BAA-1088 / PV-4): Shew_1436, Putative pterin-4-alpha-carbinolamine dehydratase (A3QCV5; by sequence model)
- Shewanella oneidensis (strain ATCC 700550 / JCM 31522 / CIP 106686 / LMG 19005 / NCIMB 14063 / MR-1): SO_1667, Putative pterin-4-alpha-carbinolamine dehydratase (Q8EGD7; by sequence model)
- Shewanella pealeana (strain ATCC 700345 / ANG-SQ1): Spea_1449, Putative pterin-4-alpha-carbinolamine dehydratase (A8H2I7; by sequence model)
- Shewanella piezotolerans (strain WP3 / JCM 13877): swp_1651, Putative pterin-4-alpha-carbinolamine dehydratase (B8CLA1; by sequence model)
- Shewanella putrefaciens (strain CN-32 / ATCC BAA-453): Sputcn32_1387, Putative pterin-4-alpha-carbinolamine dehydratase (A4Y581; by sequence model)
- Shewanella sp. (strain ANA-3): Shewana3_2780, Putative pterin-4-alpha-carbinolamine dehydratase (A0KYY8; by sequence model)
- Shewanella sp. (strain MR-4): Shewmr4_2606, Putative pterin-4-alpha-carbinolamine dehydratase (Q0HGZ0; by sequence model)
- Shewanella sp. (strain MR-7): Shewmr7_2673, Putative pterin-4-alpha-carbinolamine dehydratase (Q0HT97; by sequence model)
- Shewanella sp. (strain W3-18-1): Sputw3181_2714, Putative pterin-4-alpha-carbinolamine dehydratase (A1RLI8; by sequence model)
- Shewanella woodyi (strain ATCC 51908 / MS32): Swoo_1716, Putative pterin-4-alpha-carbinolamine dehydratase (B1KMK3; by sequence model)
- Sinorhizobium fredii (strain NBRC 101917 / NGR234): NGR_c32490, Putative pterin-4-alpha-carbinolamine dehydratase (C3MAI8; by sequence model)
- Sinorhizobium medicae (strain WSM419) (Ensifer medicae): Smed_3071, Putative pterin-4-alpha-carbinolamine dehydratase (A6UE17; by sequence model)
- Solibacter usitatus (strain Ellin6076): Acid_5239, Putative pterin-4-alpha-carbinolamine dehydratase (Q01VX3; by sequence model)
- Stenotrophomonas maltophilia (strain K279a): Smlt3243, Putative pterin-4-alpha-carbinolamine dehydratase (B2FM88; by sequence model)
- Stenotrophomonas maltophilia (strain R551-3): Smal_2674, Putative pterin-4-alpha-carbinolamine dehydratase (B4SPV4; by sequence model)
- Streptomyces avermitilis (strain ATCC 31267 / DSM 46492 / JCM 5070 / NBRC 14893 / NCIMB 12804 / NRRL 8165 / MA-4680): dcoH, Putative pterin-4-alpha-carbinolamine dehydratase (Q82M02; by sequence model)
- Streptomyces coelicolor (strain ATCC BAA-471 / A3(2) / M145): SCO6540, Putative pterin-4-alpha-carbinolamine dehydratase (O86722)
- Stutzerimonas stutzeri (strain A1501) (Pseudomonas stutzeri): PST_3563, Putative pterin-4-alpha-carbinolamine dehydratase (A4VQE0; by sequence model)
- Sulfolobus acidocaldarius (strain ATCC 33909 / DSM 639 / JCM 8929 / NBRC 15157 / NCIMB 11770): Saci_2299, Putative pterin-4-alpha-carbinolamine dehydratase (Q4J6J6; by sequence model)
- Sulfurisphaera tokodaii (strain DSM 16993 / JCM 10545 / NBRC 100140 / 7) (Sulfolobus tokodaii): STK_21625, Putative pterin-4-alpha-carbinolamine dehydratase (Q96YL0; by sequence model)
- Synechococcus sp. (strain CC9311): sync_2044, Putative pterin-4-alpha-carbinolamine dehydratase (Q0I8H5; by sequence model)
- Synechococcus sp. (strain WH7803): SynWH7803_1805, Putative pterin-4-alpha-carbinolamine dehydratase (A5GMR6; by sequence model)
- Synechocystis sp. (strain ATCC 27184 / PCC 6803 / Kazusa): ssl2296, Putative pterin-4-alpha-carbinolamine dehydratase (P73790)
- Syntrophotalea carbinolica (strain DSM 2380 / NBRC 103641 / GraBd1) (Pelobacter carbinolicus): Pcar_2286, Putative pterin-4-alpha-carbinolamine dehydratase (Q3A282; by sequence model)
- Thermomicrobium roseum (strain ATCC 27502 / DSM 5159 / P-2): trd_1889, Putative pterin-4-alpha-carbinolamine dehydratase (B9L1Y8; by sequence model)
- Thermosynechococcus vestitus (strain NIES-2133 / IAM M-273 / BP-1): tsl1825, Putative pterin-4-alpha-carbinolamine dehydratase (Q8DHW8; by sequence model)
- Thiobacillus denitrificans (strain ATCC 25259 / T1): Tbd_1841, Putative pterin-4-alpha-carbinolamine dehydratase (Q3SHT9; by sequence model)
- Trichodesmium erythraeum (strain IMS101): Tery_1232, Putative pterin-4-alpha-carbinolamine dehydratase (Q116J2; by sequence model)
- Trichormus variabilis (strain ATCC 29413 / PCC 7937) (Anabaena variabilis): Ava_2511, Putative pterin-4-alpha-carbinolamine dehydratase (Q3MA60; by sequence model)
- Vibrio campbellii (strain ATCC BAA-1116): VIBHAR_05422, Putative pterin-4-alpha-carbinolamine dehydratase (A7N3S9; by sequence model)
- Vibrio cholerae serotype O1 (strain ATCC 39315 / El Tor Inaba N16961): VC_A0827, Putative pterin-4-alpha-carbinolamine dehydratase (Q9KLB9)
- Vibrio cholerae serotype O1 (strain ATCC 39541 / Classical Ogawa 395 / O395): phhB, Putative pterin-4-alpha-carbinolamine dehydratase (A5F0J0; by sequence model)
- Vibrio cholerae serotype O1 (strain M66-2): VCM66_A0786, Putative pterin-4-alpha-carbinolamine dehydratase (C3LW91; by sequence model)
- Vibrio parahaemolyticus serotype O3:K6 (strain RIMD 2210633): VPA0577, Putative pterin-4-alpha-carbinolamine dehydratase (Q87IM9; by sequence model)
- Vibrio vulnificus (strain CMCP6): VV2_0454, Putative pterin-4-alpha-carbinolamine dehydratase (Q8D6S1; by sequence model)
- Vibrio vulnificus (strain YJ016): VVA1004, Putative pterin-4-alpha-carbinolamine dehydratase (Q7MDN2; by sequence model)
- Xanthomonas campestris pv. campestris (strain 8004): XC_2102, Putative pterin-4-alpha-carbinolamine dehydratase (Q4UUW5; by sequence model)
- Xanthomonas campestris pv. campestris (strain ATCC 33913 / DSM 3586 / NCPPB 528 / LMG 568 / P 25): phhB, Putative pterin-4-alpha-carbinolamine dehydratase (Q8P8Z8; by sequence model)
- Xanthomonas campestris pv. campestris (strain B100): xcc-b100_2380, Putative pterin-4-alpha-carbinolamine dehydratase (B0RTH5; by sequence model)
- Xanthomonas citri pv. citri (strain 306): phhB, Putative pterin-4-alpha-carbinolamine dehydratase (Q8PKQ3; by sequence model)
- Xanthomonas euvesicatoria pv. vesicatoria (strain 85-10) (Xanthomonas campestris pv. vesicatoria): XCV2428, Putative pterin-4-alpha-carbinolamine dehydratase (Q3BSV4; by sequence model)
- Xanthomonas oryzae pv. oryzae (strain KACC10331 / KXO85): XOO3067, Putative pterin-4-alpha-carbinolamine dehydratase (Q5GYA0; by sequence model)
- Xanthomonas oryzae pv. oryzae (strain MAFF 311018): XOO2920, Putative pterin-4-alpha-carbinolamine dehydratase (Q2P1A2; by sequence model)
- Xanthomonas oryzae pv. oryzae (strain PXO99A): PXO_01523, Putative pterin-4-alpha-carbinolamine dehydratase (B2STN6; by sequence model)
- Xenopus laevis (African clawed frog): pcbd, Pterin-4-alpha-carbinolamine dehydratase (Q91901; by similarity)
- Xylella fastidiosa (strain 9a5c): XF_2604, Putative pterin-4-alpha-carbinolamine dehydratase (Q9PAB4)
- Xylella fastidiosa (strain M12): Xfasm12_2173, Putative pterin-4-alpha-carbinolamine dehydratase (B0U5V4; by sequence model)
- Xylella fastidiosa (strain M23): XfasM23_2085, Putative pterin-4-alpha-carbinolamine dehydratase (B2I9W6; by sequence model)
- Xylella fastidiosa (strain Temecula1 / ATCC 700964): PD_1980, Putative pterin-4-alpha-carbinolamine dehydratase (Q87A51; by sequence model)

Literature: PMID:8444860
